MNXR198637: R02979

Reaction: FADH2 (MNXM1105762) + sphing-4-enine (MNXM1364421) + 2 H(+) (MNXM1) = FAD (MNXM1364149) + sphinganine (MNXM733692)
Mass and charge balanced.
Compounds:
- FADH2 (MNXM1105762; chebi:58307), C27H33N9O15P2, charge -2, SMILES CC1=CC2=C(C=C1C)N(C[C@H](O)[C@H](O)[C@H](O)COP(=O)([O-])OP(=O)([O-])OC[C@H]1O[C@@H](N3C=NC4=C3N=CN=C4N)[C@H](O)[C@@H]1O)C1=C(N2)C(=O)NC(=O)N1
- sphing-4-enine (MNXM1364421; chebi:57756), C18H38NO2, charge 1, SMILES CCCCCCCCCCCCC/C=C/[C@@H](O)[C@@H]([NH3+])CO
- H(+) (MNXM1; mnx:PROTON), H, charge 1, SMILES [H+]
- FAD (MNXM1364149; chebi:57692), C27H33N9O15P2, charge 0, SMILES CC1=CC2=C(C=C1C)N(C[C@H](O)[C@H](O)[C@H](O)COP(=O)(O)OP(=O)(O)OC[C@H]1O[C@@H](N3C=NC4=C3N=CN=C4N)[C@H](O)[C@@H]1O)C1=NC(=O)NC(=O)C1=N2
- sphinganine (MNXM733692; chebi:57817), C18H40NO2, charge 1, SMILES CCCCCCCCCCCCCCC[C@@H](O)[C@@H]([NH3+])CO
EC numbers: 1.3.99.-

The same reaction in each source database:
- KEGG R02979: Sphinganine + FAD <=> FADH2 + Sphingosine
- ModelSEED rxn02135 (R02979): FAD + Sphinganine = Sphingoid + FADH2
- ModelSEED rxn32333 (rxn741_r): FAD + Sphinganine = Sphingoid + FADH2
